GPR132
Type: protein
Organism: Homo sapiens
Identifier: Q9UNW8
Protein name: Probable G protein-coupled receptor 132

Targets:
- GPR132 up-regulates the activity of GNA13 by binding. PMID 33886554
- GPR132 up-regulates the activity of GNA14 by binding. PMID 31160049
- GPR132 up-regulates the activity of GNA15 by binding. PMID 31160049
- GPR132 up-regulates the activity of GNAI1 by binding. PMID 33886554
- GPR132 up-regulates the activity of GNAI3 by binding. PMID 31160049
- GPR132 up-regulates the activity of GNAL by binding. PMID 31160049
- GPR132 up-regulates the activity of GNAO1 by binding. PMID 31160049
- GPR132 up-regulates the activity of GNAQ by binding. PMID 31160049
- GPR132 up-regulates the activity of GNAS by binding. PMID 31160049
- GPR132 up-regulates the activity of GNAZ by binding. PMID 31160049